# Finerenone (JAN/USAN/INN)
KEGG drug D10633
Also called: Kerendia (TN)

## Properties
Formula: C21H22N4O3
Exact mass: 378.1692
Mol weight: 378.42

## Efficacy
Diuretic, Aldosterone antagonist

## Diseases
Chronic kidney disease associated with type 2 diabetes

## Targets
NR3C2 (MR)

## Pathways of the targets
Aldosterone-regulated sodium reabsorption (hsa04960)

## Metabolism
Enzyme: CYP3A4; CYP2C8

## Class
Cardiovascular agent
DG03231  Antihypertensive
DG01676  Aldosterone antagonist
DG01885  Potassium-sparing diuretic
Metabolizing enzyme substrate
DG02918  CYP2C8 substrate
DG01633  CYP3A/CYP3A4 substrate
DG02913  CYP3A4 substrate

## Classification
Anatomical Therapeutic Chemical (ATC) classification > C CARDIOVASCULAR SYSTEM > C03 DIURETICS > C03D ALDOSTERONE ANTAGONISTS AND OTHER POTASSIUM-SPARING AGENTS > C03DA Aldosterone antagonists > C03DA05 Finerenone
USP drug classification > Cardiovascular Agents > Mineralocorticoid Receptor Antagonist > Finerenone
USP drug classification > Kidney Agents > Mineralocorticoid Receptor Antagonist > Finerenone
Therapeutic category of drugs in Japan > 2  Agents affecting individual organs > 21  Cardiovascular agents > 219  Miscellaneous > 2190  Miscellaneous
Drug groups > Cardiovascular agent > DG03231  Antihypertensive > DG01676  Aldosterone antagonist
Drug groups > Cardiovascular agent > DG01885  Potassium-sparing diuretic
Drug groups > Metabolizing enzyme substrate > DG02918  CYP2C8 substrate
Drug groups > Metabolizing enzyme substrate > DG01633  CYP3A/CYP3A4 substrate > DG02913  CYP3A4 substrate
Target-based classification of drugs > Nuclear receptors > Estrogen like receptors > 3-Ketosteroid receptor > NR3C2 (MR)
New drug approvals in the USA [br08319.html] > New molecular entities and new therapeutic biological products
New drug approvals in Europe [br08329.html] > European public assessment reports (EPAR) authorised medicine
New drug approvals in Japan [br08318.html] > Drugs with new active ingredients
New drug approvals in the USA, Europe and Japan [br08328.html] > Approval dates by FDA, EMA and PMDA
Drug metabolizing enzymes and transporters [br08309.html] > Drug metabolizing enzymes

## Comment
Treatment of chronic heart failure and diabetic nephropathy
Therapeutic category: 2190
ATC code: C03DA05
Product: D10633<JP/US>

## Cross-references
CAS: 1050477-31-0
PubChem: 254741594
